3-deoxy-D-manno-octulosonate biosynthesis in Aliivibrio fischeri (strain MJ11) (Vibrio fischeri)

Class: Carbohydrate biosynthesis

Sub-pathway: 3-deoxy-D-manno-octulosonate from D-ribulose 5-phosphate
Step 2 of 3: 2-dehydro-3-deoxyphosphooctonate aldolase, gene kdsA (VFMJ11_0808), UniProt B5FBX4, EC 2.5.1.55
  D-arabinose 5-phosphate + phosphoenolpyruvate + H2O = 3-deoxy-alpha-D-manno-2-octulosonate-8-phosphate + phosphate [RHEA:14053]
  Location: Cytoplasm
  Evidence for the pathway: by sequence model
